Compound: Benzo[b]naphtho[2,1-d]thiophene
KEGG compound C20124
Also called: 1,2-Benzo-9-thiafluorene

Properties:
* Formula: C16H10S
* Exact mass: 234.0503
* Mol weight: 234.32

Cross-references:
* CAS: 239-35-0
* PubChem: 135626584
* ChEBI: 177498
